Organism: Mycobacterium tuberculosis (strain ATCC 25618 / H37Rv)

Member: Bifunctional protein GlmU, gene glmU (Rv1018c), UniProt P9WMN3, EC 2.7.7.23, 2.3.1.157
  alpha-D-glucosamine 1-phosphate + acetyl-CoA = N-acetyl-alpha-D-glucosamine 1-phosphate + CoA + H(+) [RHEA:13725] PMID:19121323, PMID:19237750
  N-acetyl-alpha-D-glucosamine 1-phosphate + UTP + H(+) = UDP-N-acetyl-alpha-D-glucosamine + diphosphate [RHEA:13509] PMID:19121323, PMID:19237750
  Cofactors: Mg(2+), Co(2+)
  Location: Cytoplasm
  Function: Catalyzes the last two sequential reactions in the de novo biosynthetic pathway for UDP-N-acetylglucosamine (UDP-GlcNAc). The C-terminal domain catalyzes the transfer of acetyl group from acetyl coenzyme A to glucosamine-1-phosphate (GlcN-1-P) to produce N-acetylglucosamine-1-phosphate (GlcNAc-1-P), which is converted into UDP-GlcNAc by the transfer of uridine 5-monophosphate (from uridine 5-triphosphate), a reaction catalyzed by the N-terminal domain.
  Evidence for the pathway: by sequence model

Pathway: LPS lipid A biosynthesis (bacterial outer membrane biogenesis) in Mycobacterium tuberculosis (strain ATCC 25618 / H37Rv).
